RING finger protein family in health and disease
The RING finger protein family in health and disease. Chunmei Cai, et al. Signal Transduct Target Ther. 2022;7:300. PMC9424811, F3

RNF proteins modulate the RLR signaling pathway. Following the recognition of distinct dsRNA features by RIG-I and MDA5, their CARDs recruit and activate the downstream adaptor protein MAVS to trigger IRF3 and NF-κB activation, resulting in the production of IFN-I and inflammatory cytokines. RNF proteins emerged as key regulators via positively (green arrows) or negatively (red T-shaped solid line) modulating the RLR signaling pathway. P, phosphate

Candidate Homo sapiens genes, from OCR of the figure and alias matching: RNF135, RNF122, RNF125, RNF123, RNF114, RNF216, RNF5, RNF115, RNF128, RNF11, TRAF3, TBK1, IRF3, MAVS, RNF19B, RNF34, RIPK1, RNF121
